# Cephalosporin
KEGG compound C00875

Properties
Formula: C8H8N2O3SR2
Sequence: 0 Aad  1 Cys  2 Val
Type: NRP
Organism: [1] Cephalosporium acremonium (Acremonium chrysogenum) [2] Amycolatopsis lactamdurans
Gene: [1] 0-2 pcbAB [UP:P25464] [2] 0-2 pcbAB [UP:P27743]

Comment
Generic compound in reaction hierarchy

Cross-references
PubChem: 4131
